A KEGG ortholog group

## Functional classification
- KEGG Orthology (KO) > Brite Hierarchies > Protein families: genetic information processing > Chaperones and folding catalysts
- Chaperones and folding catalysts > Heat shock proteins > HSP33

The ortholog described above: molecular chaperone Hsp33
KEGG ortholog K04083
Symbol: hslO

## Genes in model organisms
- Escherichia coli K-12 MG1655: hslO
- Bacillus subtilis subsp. subtilis 168: hslO
- Pseudomonas aeruginosa PAO1: yrfI
- Synechocystis sp. PCC 6803: sll1988

## Cross-references
- COG: COG1281

## References
- Graf PC et al. Activation of the redox-regulated chaperone Hsp33 by domain unfolding. J Biol Chem 279:20529-38 (2004) doi:10.1074/jbc.M401764200
